MNXR99433: fatty acid synthase - methyl-arachidic acid

Reaction: (S)-methylmalonyl-CoA + octadecanoate + 2 NADPH = CO2 + 2 NADP(+) + CoA + Methyl arachidic acid + H2O
Not balanced or not checked.
Compounds:
- (S)-methylmalonyl-CoA (MNXM1107904; chebi:57327), C25H35N7O19P3S, charge -5, SMILES C[C@@H](C(=O)[O-])C(=O)SCCNC(=O)CCNC(=O)[C@H](O)C(C)(C)COP(=O)([O-])OP(=O)([O-])OC[C@H]1O[C@@H](N2C=NC3=C2N=CN=C3N)[C@H](O)[C@@H]1OP(=O)([O-])[O-]
- octadecanoate (MNXM236; chebi:25629), C18H35O2, charge -1, SMILES CCCCCCCCCCCCCCCCCC(=O)[O-]
- NADPH (MNXM738702; chebi:57783), C21H26N7O17P3, charge -4, SMILES NC(=O)C1=CN([C@@H]2O[C@H](COP(=O)([O-])OP(=O)([O-])OC[C@H]3O[C@@H](N4C=NC5=C4N=CN=C5N)[C@H](OP(=O)([O-])[O-])[C@@H]3O)[C@@H](O)[C@H]2O)C=CC1
- CO2 (MNXM13; chebi:16526), CO2, charge 0, SMILES O=C=O
- NADP(+) (MNXM5; chebi:58349), C21H25N7O17P3, charge -3, SMILES NC(=O)C1=CC=C[N+]([C@@H]2O[C@H](COP(=O)([O-])OP(=O)([O-])OC[C@H]3O[C@@H](N4C=NC5=C4N=CN=C5N)[C@H](OP(=O)([O-])[O-])[C@@H]3O)[C@@H](O)[C@H]2O)=C1
- CoA (MNXM727276; chebi:57287), C21H32N7O16P3S, charge -4, SMILES CC(C)(COP(=O)([O-])OP(=O)([O-])OC[C@H]1O[C@@H](N2C=NC3=C2N=CN=C3N)[C@H](O)[C@@H]1OP(=O)([O-])[O-])[C@@H](O)C(=O)NCCC(=O)NCCS
- Methyl arachidic acid (MNXM7524; biggM:marach)
- H2O (WATER; mnx:WATER), H2O, charge 0, SMILES [H]O[H]

The same reaction in each source database:
- BiGG FASm2002: CO2 CO2 + Coenzyme A + H2O H2O + 2 Nicotinamide adenine dinucleotide phosphate + Methyl arachidic acid = 3 H+ + (S)-Methylmalonyl-CoA + 2 Nicotinamide adenine dinucleotide phosphate - reduced + Octadecanoate (n-C18:0)
- ModelSEED rxn10689 (fatty acid synthase - methyl-arachidic acid; FASm2002): 2 NADPH + 3 H+ + D-methylmalonyl-CoA + ocdca = H2O + 2 NADP + CoA + CO2 + methyl arachidic acid
